MNXR119475: reaction in the MetaNetX namespace

Reaction: 2-oxoglutarate (MNXM1368744) + fusicocca-2,10(14)-diene-8beta,16-diol (MNXM147108) + O2 (MNXM735438) = CO2 (MNXM13) + fusicocca-1,10(14)-diene-3,8beta,16-triol (MNXM148246) + succinate (MNXM25)
Mass and charge balanced.
EC numbers: 1.14.11

The same reaction in each source database:
- MetaCyc RXN-15593: fusicocca-2,10(14)-diene-8beta,16-diol + 2-oxoglutarate + dioxygen => fusicocca-1,10(14)-diene-3,8beta,16-triol + succinate + CO2
- ModelSEED rxn42402: O2 + 2-Oxoglutarate + fusicocca-2,10(14)-diene-8beta,16-diol = CO2 + Succinate + fusicocca-1,10(14)-diene-3,8beta,16-triol
